# hsa-miR-129-1-3p
Type: microRNA
Organism: Homo sapiens
Identifier: URS00004CCDA3_9606

Targets:
hsa-miR-129-1-3p (microRNA) represses the expression of BDKRB2 by post transcriptional regulation. PMID 25008064